CBS (cystathionine-beta-synthase)
Signalling relations curated in SPIKE. Organism: Homo sapiens.

- Upstream: SP1 activates (+) CBS by transcription regulation [Maclean 2004, PMID 14670973]
- Upstream: MYC activates (+) CBS by transcription regulation. MYC putative target genes [Zeller 2006, PMID 17093053]
- Downstream: CBS regulates (effect not stated) HTT. Extracted automatically from Kegg XML filespath:hsa05040
- Interacts with: CBS (Y2H) [PMID 16189514]; CBS (Y2H) [PMID 16189514]; HTT (IP) [PMID 16713569]; VTA1 (IP) [PMID 16189514]; FXR2 (IP) [PMID 16189514, 16713569]; HID1 (IP) [PMID 16189514]